MNXR157538: Transport of Gd1A

Reaction: Gda1 Hs (MNXM1104020) [side 1] = GD1a (homo sapiens) (MNXM8637) [side 2]
Not balanced or not checked. Transport between compartments.
Compounds:
- Gda1 Hs (MNXM1104020; biggM:gda1_hs), C67H111N4O39*, charge -2, SMILES [*]C(=O)N[C@@H](CO[C@@H]1O[C@H](CO)[C@@H](O[C@@H]2O[C@H](CO)[C@H](O[C@@H]3O[C@H](CO)[C@H](O)[C@H](O[C@@H]4O[C@H](CO)[C@H](O)[C@H](O[C@]5(C(=O)[O-])C[C@H](O)[C@@H](NC(C)=O)[C@H]([C@H](O)[C@H](O)CO)O5)[C@H]4O)[C@H]3NC(C)=O)[C@H](O[C@]3(C(=O)[O-])C[C@H](O)[C@@H](NC(C)=O)[C@H]([C@H](O)[C@H](O)CO)O3)[C@H]2O)[C@H](O)[C@H]1O)[C@H](O)/C=C/CCCCCCCCCCCCC
- GD1a (homo sapiens) (MNXM8637; biggM:gd1a_hs), C67H111N4O39*, charge -2, SMILES [*]C(=O)N[C@@H](CO[C@@H]1O[C@H](CO)[C@@H](O[C@@H]2O[C@H](CO)[C@H](O[C@@H]3O[C@H](CO)[C@H](O)[C@H](O[C@@H]4O[C@H](CO)[C@H](O)[C@H](O[C@]5(C(=O)[O-])C[C@H](O)[C@@H](NC(C)=O)[C@H]([C@H](O)[C@H](O)CO)O5)[C@H]4O)[C@H]3NC(C)=O)[C@H](O[C@]3(C(=O)[O-])C[C@H](O)[C@@H](NC(C)=O)[C@H]([C@H](O)[C@H](O)CO)O3)[C@H]2O)[C@H](O)[C@H]1O)[C@H](O)/C=C/CCCCCCCCCCCCC

The same reaction in each source database:
- BiGG GDA1tn (Transport of Gd1A): Gda1 Hs [nucleus] = GD1a (homo sapiens) [cytosol]
